# SNRPB (small nuclear ribonucleoprotein polypeptides B and B1)

Organism: Homo sapiens
Source: PhosphoSitePlus regulatory sites

Modified sites with a known effect (6):
- R108 dimethylation: AGGPGIGrAAGRGIP | function: molecular association, regulation | protein binding: SMN (induced) | PMID 11720283
- R112 dimethylation: GIGRAAGrGIPAGVP | function: molecular association, regulation | protein binding: SMN (induced) | PMID 11720283
- R147 dimethylation: QVMTPQGrGTVAAAA | function: molecular association, regulation | protein binding: SMN (induced) | PMID 11720283
- R172 dimethylation: PTQYPPGrGGPPPPM | function: molecular association, regulation | protein binding: SMN (induced) | PMID 11720283
- R181 dimethylation: GPPPPMGrGAPPPGM | function: molecular association, regulation | protein binding: SMN (induced) | PMID 11720283
- R209 dimethylation: PMGIPPGrGTPMGMP | function: molecular association, regulation | protein binding: SMN (induced) | PMID 11720283

Protein type: RNA processing; RNA splicing; RNA-binding; Spliceosome
UniProt: P14678
